A compound

[Properties]
Formula: C23H30ClN3O
Exact mass: 399.2077
Mol weight: 399.95

The compound described above: Quinacrine
KEGG compound C07339
Also called: Mepacrine

[Comment]
Same as: D08179

[Cross-references]
CAS: 83-89-6
PubChem: 9546
NIKKAJI: J3.877F
